The insulin/IGF1R signalling pathway
Insulin and IGF1 signalling pathways in human astrocytes in vitro and in vivo; characterisation, subcellular localisation and modulation of the receptors. Claire J. Garwood, et al. Mol Brain. 2015;8:51. PMC4546315, F1

Schematic of the insulin/IGF1R signalling pathway. A simplified representation of the insulin/IGF1 signalling pathway depicting the downstream activation of Akt and p44-42 MAPK through binding of insulin or IGF1 to their respective receptors. Furthermore insulin can bind to IGF1R and IGF1 to IR and IR α-subunits/ β-subunits can form heterodimers with IGF1R α-subunits /β-subunits adding further complexity at the level of the receptors. There are also numerous downstream feedback loops within this and other signalling pathways which act to regulate signalling through this pathway at multiple levels

Candidate Homo sapiens genes, from OCR of the figure and alias matching: IGF1R, GRB2, IRS1, IRS2
